Argininosuccinate synthase (gene ARGG, UniProt Q4JVZ8, HMDBP12506); also called Citrulline--aspartate ligase

Organism: Corynebacterium jeikeium K411
EC: 6.3.4.5
Domains: Arginosuc_synth (PF00764)

Reactions:
Adenosine triphosphate + Citrulline + L-Aspartic acid = Adenosine monophosphate + Pyrophosphate + Argininosuccinic acid (experimental data; R01954)

Pathways:
Alanine, aspartate and glutamate metabolism (map00250); Arginine biosynthesis (map00220); Biosynthesis of amino acids (map01230); Biosynthesis of secondary metabolites (map01110); L-arginine biosynthesis

Associated metabolites:
Carbamoyl

Gene Ontology:
Biological process: arginine biosynthetic process
Cellular component: cytoplasm
Molecular function: ATP binding; argininosuccinate synthase activity

References:
PMID 15968079